Relations of Homo sapiens MIR4633 in Comparative Toxicogenomics Database, through Pathway Commons

MIR4633 is affected by sodium fluoride [PMID 26339601].